# 3-(6'-Methylthio)hexylmalic acid
KEGG compound C17227
Also called: 3-(6'-Methylthio)hexylmalate

Properties
  Formula: C11H20O5S
  Exact mass: 264.1031
  Mol weight: 264.34

Reactions
  2-(6'-Methylthio)hexylmalic acid <=> 3-(6'-Methylthio)hexylmalic acid (R08641, EC 4.2.1.170)
  3-(6'-Methylthio)hexylmalic acid + NAD+ <=> 2-Oxo-9-methylthiononanoic acid + CO2 + NADH + H+ (R08642, EC 1.1.1.-)

Pathways
  2-Oxocarboxylic acid metabolism (map01210)

Cross-references
  PubChem: 96023635
  ChEBI: 80973
  J-GLOBAL: J2.806.075K
